Curated chemical-gene interactions, Comparative Toxicogenomics Database
Organism: Rattus norvegicus

The compound results in increased expression of protein:
- Ccl3, Csf2, Hmox1, Il6, Vegfa (PMID 34778934)
- Htr1a, Slc6a4 (PMID 19616088)
- Aanat (PMID 10685507)
- Slc5a7 (PMID 20015457)
- Sult2a1 (PMID 15351727)

The compound results in increased expression of mRNA:
- Add3, Cck, Cd3d, Gabbr2, Gabrr2, P2rx1, Srsf5 (PMID 19784758)
- Sult2a1 (PMID 15351727)

The compound results in decreased expression of mRNA:
- Gabrd, Grin1, Nefh, Nefl (PMID 19146868)
- Alox5ap, Bcl2l1 (PMID 19784758)
- Ache (PMID 24291005)

The compound results in decreased activity of protein:
- Bche, Faah, Mgll (PMID 23933531)
- Ache (PMID 15342957)

The compound affects the expression of protein:
- Chat, Slc5a7 (PMID 18941570)
- Htr1a, Slc6a4 (PMID 18773955)

The compound results in decreased expression of protein:
- Htr1a, Htr2a (PMID 17035140)
- Chat (PMID 20015457)
- Slc6a4 (PMID 19616088)

The compound results in increased activity of protein:
- Sult1a1, Sult2a1 (PMID 15351727)

The compound results in increased expression of mRNA alternative form:
- Ache (PMID 22986948)

The compound binds to protein:
- Ar (PMID 14565775)

The compound affects the expression of mRNA:
- Nefh (PMID 22954530)

Interactions in context:
- Propranolol inhibits the reaction [the compound results in increased expression of AANAT protein] (PMID 10685507)
- Dietary Fats affects the reaction [the compound affects the expression of CHAT protein] (PMID 19590683)
- CYP2B1 protein affects the metabolism of the compound (PMID 16326433)
- the compound inhibits the reaction [Phenobarbital results in increased activity of CYP2B1 protein] (PMID 15690761)
- the compound inhibits the reaction [8-Hydroxy-2-(di-n-propylamino)tetralin binds to HTR1A protein] (PMID 17035140)

Effects on cell and tissue processes:
- the compound affects acetylcholine receptor signaling pathway, in Neocortex (PMID 18941570)
- the compound results in decreased acetylcholine receptor signaling pathway, in Brain (PMID 20015457)
- the compound results in decreased acetylcholine receptor signaling pathway, in Hippocampus (PMID 18941570)
- the compound results in decreased acetylcholine receptor signaling pathway, in Mesencephalon (PMID 18941570)
- the compound results in increased acetylcholine receptor signaling pathway, in Corpus Striatum (PMID 18941570)
- the compound results in increased adenylate cyclase-inhibiting G protein-coupled acetylcholine receptor signaling pathway, in Heart (PMID 20074626)
- the compound results in increased adenylate cyclase-inhibiting G protein-coupled receptor signaling pathway (PMID 20074626)
- the compound results in increased cell population proliferation, in Breast (PMID 11401758)
- the compound results in increased dopamine metabolic process, in Neocortex (PMID 19616088)
- the compound results in increased dopamine metabolic process, in Corpus Striatum (PMID 19616088)
- the compound results in increased dopamine metabolic process, in Mesencephalon (PMID 19616088)
- the compound results in decreased fatty acid derivative catabolic process, in Corpus Striatum (PMID 26215119)
- [the compound results in decreased fatty acid derivative catabolic process] which results in increased abundance of N-oleoylethanolamine, in Corpus Striatum (PMID 26215119)
- [the compound results in decreased fatty acid derivative catabolic process] which results in increased abundance of palmidrol, in Corpus Striatum (PMID 26215119)
- the compound affects glutathione metabolic process, in Lung, Intracellular Space (PMID 34778934)
- [the compound affects glutathione metabolic process] which results in decreased abundance of Glutathione, in Lung, Intracellular Space (PMID 34778934)
- the compound results in decreased G protein-coupled acetylcholine receptor signaling pathway, in Corpus Striatum (PMID 17707571)
- the compound results in increased learning or memory (PMID 18817854)
- the compound results in increased locomotory exploration behavior (PMID 18817854)
- the compound results in increased melatonin biosynthetic process, in Pineal Gland (PMID 10685507)
- the compound results in decreased motor behavior (PMID 17707571)
- the compound affects phospholipase C-activating serotonin receptor signaling pathway, in Neocortex (PMID 18773955)
- the compound results in decreased phospholipase C-activating serotonin receptor signaling pathway, in Neocortex (PMID 18773955)
- the compound results in increased phospholipase C-activating serotonin receptor signaling pathway, in Brain (PMID 20015457)
- the compound results in increased phospholipase C-activating serotonin receptor signaling pathway, in Neocortex (PMID 19616088)
- the compound results in increased phospholipase C-activating serotonin receptor signaling pathway, in Brain Stem (PMID 19616088)
- the compound results in increased phospholipase C-activating serotonin receptor signaling pathway, in Hippocampus (PMID 18773955)
- the compound results in increased phospholipase C-activating serotonin receptor signaling pathway, in Corpus Striatum (PMID 18773955)
- the compound results in decreased positive regulation of adenylate cyclase-activating adrenergic receptor signaling pathway, in Heart (PMID 20074626)
- the compound results in increased positive regulation of adenylate cyclase-activating adrenergic receptor signaling pathway, in Muscle, Skeletal (PMID 20074626)
- the compound inhibits the reaction [Sodium Fluoride results in increased positive regulation of adenylate cyclase activity], in Liver (PMID 20074626)
- the compound results in increased positive regulation of epinephrine secretion, in Serum (PMID 10685507)
- the compound results in decreased positive regulation of glial cell differentiation, in Neural Stem Cells, Cells, Cultured (PMID 27816694)
- the compound results in decreased positive regulation of locomotion involved in locomotory behavior (PMID 17707571)
- the compound results in increased positive regulation of locomotion involved in locomotory behavior (PMID 18817854)
- the compound results in increased positive regulation of norepinephrine secretion, in Serum (PMID 10685507)
- the compound results in decreased positive regulation of response to drug (PMID 18817854)
- [the compound results in decreased positive regulation of response to drug] which results in decreased susceptibility to Dizocilpine Maleate (PMID 18817854)
- the compound affects regulation of acetylcholine metabolic process, in Corpus Striatum (PMID 17707571)
- [the compound affects regulation of acetylcholine metabolic process] which results in increased abundance of Acetylcholine, in Corpus Striatum (PMID 17707571)
- the compound affects serotonin metabolic process, in Pineal Gland (PMID 10685507)
- [the compound affects serotonin metabolic process] which results in decreased abundance of Serotonin, in Pineal Gland (PMID 10685507)
- the compound results in increased serotonin metabolic process, in Neocortex (PMID 19616088)
- the compound results in increased serotonin metabolic process, in Corpus Striatum (PMID 19616088)
- the compound results in increased serotonin metabolic process, in Mesencephalon (PMID 19616088)
- the compound results in increased serotonin metabolic process, in Hippocampus (PMID 19616088)
- the compound results in increased serotonin metabolic process, in Brain Stem (PMID 19616088)
- [the compound results in increased serotonin metabolic process] which results in decreased abundance of Serotonin, in Neocortex (PMID 19616088)
- [the compound results in increased serotonin metabolic process] which results in decreased abundance of Serotonin, in Mesencephalon (PMID 19616088)
- [the compound results in increased serotonin metabolic process] which results in decreased abundance of Serotonin, in Brain Stem (PMID 19616088)
- Propranolol inhibits the reaction [the compound affects serotonin metabolic process], in Pineal Gland (PMID 10685507)
- Propranolol inhibits the reaction [[the compound affects serotonin metabolic process] which results in decreased abundance of Serotonin], in Pineal Gland (PMID 10685507)
- the compound results in decreased startle response (PMID 18817854)

Compound: Parathion (MeSH D010278)
